MRPL32 (mitochondrial ribosomal protein L32)
Signalling relations curated in SPIKE. Organism: Homo sapiens.

Upstream: MYC activates (+) MRPL32 by transcription regulation. MYC putative target genes [Zeller 2006, PMID 17093053]